Reaction: trimethylamine N-oxide (MNXM736072) [side 1] = trimethylamine N-oxide (MNXM736072) [side 2]
Mass and charge balanced. Transport between compartments.
Compounds:
- trimethylamine N-oxide (MNXM736072; chebi:15724), C3H9NO, charge 0, SMILES C[N+](C)(C)[O-]

The same reaction in each source database:
- BiGG: Trimethylamine N-oxide [model boundary] = Trimethylamine N-oxide [extracellular]
- BiGG: Trimethylamine N-oxide [periplasm] = Trimethylamine N-oxide [extracellular]
- ModelSEED: (CH3)3NO [inside] = (CH3)3NO [outside]
- VMH: Trimethylamine N-oxide [extracellular] => Trimethylamine N-oxide [periplasm]

Names: Trimethylamine N-oxide exchange; Trimethylamine N-oxide transport via diffusion (extracellular to periplasm); TMAOtex; Trimethylamine N-oxide transport via diffusion

Source identifiers: BiGG EX_tmao_e, BiGG TMAOtex, ModelSEED rxn09317, VMH TMAOtex
MetaNetX MNXR146566
